Automatic matches of the figure's words to Homo sapiens gene names (unchecked): PLP1, POMC, ALDH7A1, PDXP, PDXK, PNP

Caption: (A) The B6 vitamers: pyridoxal (PL), pyridoxal 5′-phosphate (PLP), pyridoxine (PN), pyridoxine 5′-phosphate (PNP), pyridoxamine (PM), and pyridoxamine 5′-phosphate (PMP). (B) The deoxyxylulose 5-phosphate (DXP)-dependent and DXP-independent vitamin B6 biosynthetic routes and the salvage pathway for the interconversion of the B6 vitamers. Epd, erythrose 4-phosphate dehydrogenase; PdxB (PdxR), 4-phosphoerythronate dehydrogenase; SerC, 3-phosphoserine aminotransferase; PdxA, 4-phosphohydroxy-L-threonine dehydrogenase; PdxJ, PNP synthase; Dxs, 1-deoxyxylulose 5-phosphate synthase; PdxH, PNP oxidase; PdxS (PLP synthase subunit), and PdxT (glutaminase subunit) form the PLP synthase complex; PdxK, PL kinase present in B. subtilis and E. coli; PdxY, PL kinase present in E. coli. PdxK from B. subtilis has PN, PL, and PM kinase activity (see text). E4P, erythrose 4-phosphate; 4PE, 4-phosphoerythronate; OHPB, 2-oxo-3-hydroxy-4-phosphobutanoate; 4HTP, 4-hydroxy-threonine; AOPB, 2-amino-3-oxo-4-(phosphohydroxyl)-butyrate; PHA, 3-phosphohydroxy-1-aminoacetone; DXP, deoxyxylulose-5-phosphate; G3P, glyceraldehyde-3-phosphate; DHAP, dihydroxyacetonephosphate; R5P, Ribose-5-phosphate. Red arrows indicate the steps where promiscuous enzymes may feed into the DXP-dependent and DXP-independent vitamin B6 biosynthetic pathways (Kim J. et al., ; Oberhardt et al., ; Thiaville et al., ; Rosenberg et al., ).
Paper: A Survey of Pyridoxal 5′-Phosphate-Dependent Proteins in the Gram-Positive Model Bacterium Bacillus subtilis. Björn Richts, et al. Front Mol Biosci. 2019;6:32. PMC6522883, F1
Pathway figure: The B6 vitamers: pyridoxal (PL), pyridoxal 5′-phosphate (PLP), pyridoxine (PN), pyridoxine 5′-phosphate (PNP), pyridoxamine (PM), and pyridoxamine 5′-phosphate (PMP)
